# Cobalamin regulon

Organism: Ralstonia solanacearum GMI1000
Source: RegPrecise 3
Regulator type: RNA regulatory element
Size: 10 genes in 2 operons
Method: comparative genomics reconstruction; positions are relative to the first gene's start codon

Regulated operons:
Operon hoxN-cbiW-cobN-chlID
  Element: CATCCCGCCTCACGA... at -278 (score 121.5)
  hoxN (RSp0628): HoxN/HupN/NixA family cobalt transporter
  cbiW (RS03740): Putative 2Fe-2S ferredoxin CbiW involved in B12 biosynthesis
  cobN (RSp0626): CobN component of cobalt chelatase involved in B12 biosynthesis
  chlID (RS03742): ChlI component of cobalt chelatase involved in B12 biosynthesis / ChlD component of cobalt chelatase involved in B12 biosynthesis
Operon btuB-btuC-btuD-cobT-cobS-cobC
  Element: GTTACACTCGCCGCG... at -396 (score 49)
  btuB (RS02718): Outer membrane vitamin B12 receptor BtuB
  btuC (RS02719): Vitamin B12 ABC transporter, permease component BtuC
  btuD (RS02720): Vitamin B12 ABC transporter, ATPase component BtuD
  cobT (RSc2397): Nicotinate-nucleotide--dimethylbenzimidazole phosphoribosyltransferase (EC 2.4.2.21)
  cobS (RSc2396): Cobalamin synthase
  cobC (RS02727): Alpha-ribazole-5'-phosphate phosphatase (EC 3.1.3.73)

Biological process: Cobalamin biosynthesis
Effector: Adenosylcobalamin
Regulator family: RF00174
Regulog: Cobalamin - Ralstonia
